Pathway figure: Metabolic Modifications by Common Respiratory Viruses and Their Potential as New Antiviral Targets
Paper: Metabolic Modifications by Common Respiratory Viruses and Their Potential as New Antiviral Targets. Jens Kleinehr, et al. Viruses. 2021 Oct;13(10):2068. PMC8540840, F1

Caption: Schematic depiction of the main metabolic pathways, with potential compounds and their respective targets for antiviral metabolic interference. The graphic shows the dynamic network of some of the most important metabolic pathways (glycolysis, hexosamine biosynthetic pathway [HBP], pentose phosphate pathway [PPP], tricarboxylic acid [TCA] cycle, oxidative phosphorylation [OXPHOS], glutaminolysis and fatty acid synthesis [FAS]) in eukaryotic cells, which were shown to be altered and exploited during viral infections. Potential antiviral metabolic inhibitors are indicated along with those respiratory viruses they have been demonstrated to inhibit. Created with BioRender.com.
